NrdR regulon
Ralstonia pickettii 12J, RegPrecise 3

Biological process: Deoxyribonucleotide biosynthesis
Effector: Deoxyribonucleotides
Regulator family: NrdR
Regulator locus tag: Rpic_0677
Regulog: NrdR - Ralstonia
Regulator type: Transcription factor
Regulation mode: repressor
Size: 8 genes in 3 operons
Method: comparative genomics reconstruction; positions are relative to the first gene's start codon

Regulated operons:
Operon nrdA-nrdB
  Sites: CCACTATACTTAGCGT at -232 (score 3.6); ACACTAGATGTAGTGG at -201 (score 5.2)
  nrdA (Rpic_3047): Ribonucleotide reductase of class Ia (aerobic), alpha subunit (EC 1.17.4.1)
  nrdB (Rpic_3046): Ribonucleotide reductase of class Ia (aerobic), beta subunit (EC 1.17.4.1)
Operon nrdD-Rpic_4658-nrdG
  Sites: CCACAATATCTAGTGC at -53 (score 4.7); CCACTATATGTAGGGG at -21 (score 5.1)
  nrdD (Rpic_4657): Ribonucleotide reductase of class III (anaerobic), large subunit (EC 1.17.4.2)
  Rpic_4658: hypothetical protein
  nrdG (Rpic_4659): Ribonucleotide reductase of class III (anaerobic), activating protein (EC 1.97.1.4)
Operon nrdD-Rpic_2107-nrdG
  Sites: CCACAATATGTAGTGC at -50 (score 4.7); CCACTATATGGAGTAC at -19 (score 3.9)
  nrdD (Rpic_2106): Ribonucleotide reductase of class III (anaerobic), large subunit (EC 1.17.4.2)
  Rpic_2107: hypothetical protein
  nrdG (Rpic_2108): Ribonucleotide reductase of class III (anaerobic), activating protein (EC 1.97.1.4)
